Text mining of the figure suggests these Homo sapiens genes: GSK3B, MMP9, MMP2, CCND1, CCNB1

Caption: The pathway scheme of baicalein on the cell proliferation inhibition and cell metastasis inhibition in human bladder cancer cell 5637. The anti-proliferation and anti-metastasis activities of baicalein may contribute the anti-bladder-tumor effect in vivo.
Paper: Anti-Bladder-Tumor Effect of Baicalein from Scutellaria baicalensis Georgi and Its Application In Vivo . Jin-Yi Wu, et al. Evid Based Complement Alternat Med. 2013;2013:579751. PMC3613056, F7
Pathway figure: Pathway scheme of baicalein on the cell proliferation inhibition and cell metastasis inhibition in human bladder cancer cell 5637
